Relations of Homo sapiens ZSCAN22 in Comparative Toxicogenomics Database, through Pathway Commons
Gene-to-gene relations here were derived automatically, often by joining two papers through a shared chemical. They need not mean that one gene acts on the other.

ZSCAN22 is affected by CGP 52608 [PMID 28238834]; aflatoxin B1 [PMID 27153756]; benzene [PMID 19162166]; benzo[a]pyrene [PMID 27901495]; dicrotophos [PMID 28302478]; lithium chloride [PMID 23527032]; sodium arsenite [PMID 25879800]; sunitinib [PMID 31533062]; urethane [PMID 28818685].
ZSCAN22 is in a complex with RORA.